Caption: General biosynthetic pathway of polyunsaturated fatty acids.
Paper: Unique fatty acid desaturase capacities uncovered in Hediste diversicolor illustrate the roles of aquatic invertebrates in trophic upgrading. Naoki Kabeya, et al. Philos Trans R Soc Lond B Biol Sci. 2020 Aug 3;375(1804):20190654. PMC7333967, F1
Pathway figure: Unique fatty acid desaturase capacities uncovered in Hediste diversicolor illustrate the roles of aquatic invertebrates in trophic upgrading
